Streptomycin 6-phosphate (cpd00838) in ModelSEED biochemistry

formula C21H41N7O15P, charge 1, mass 663.0; SMILES C[NH2+][C@@H]1[C@H](O[C@H]2[C@H](O[C@H]3[C@H](O)[C@@H](OP(=O)([O-])[O-])[C@H]([NH+]=C(N)N)[C@@H](O)[C@@H]3[NH+]=C(N)N)O[C@@H](C)[C@]2(O)C=O)O[C@@H](CO)[C@H](O)[C@H]1O; InChIKey BWVNOTYEDMJNDA-TWBNDLJKSA-O

Synonyms: [2-deoxy-2-(dimethylazaniumyl)-alpha-L-glucopyranosyl]-(1->2)-[5-deoxy-3-C-formyl-alpha-L-lyxofuranosyl]-(1->4)-{N',N'''-[(1,3,5/2,4,6)-2,4,5-trihydroxy-6-(phosphonatooxy)cyclohexane-1,3-diyl]diguanidinium}; streptomycin 6-phosphate cation

KEGG C01138; MetaCyc CPD-529; ChEBI 57787

Formed in:
- ATP + Streptomycin <=> ADP + H+ + Streptomycin 6-phosphate (rxn01593, EC 2.7.1.72)
- Dihydrostreptomycin 6-phosphate => 2 H+ + Streptomycin 6-phosphate (rxn25595)
- Dihydrostreptomycin 6-phosphate + Acceptor <=> Streptomycin 6-phosphate + Donor-H2 (rxn43436)
Consumed in:
- H2O + Streptomycin 6-phosphate => Phosphate + Streptomycin (rxn01596, EC 3.1.3.39)
- NADH + H+ + Streptomycin 6-phosphate <=> NAD + Dihydrostreptomycin 6-phosphate (rxn03804)